ajugasterone C
Homo sapiens, Comparative Toxicogenomics Database, MeSH C449037

Ajugasterone C results in decreased expression of protein:
- MTOR (PMID 33878320)

Ajugasterone C results in increased expression of protein:
- SQSTM1 (PMID 33878320)

Effects on cell and tissue processes:
- ajugasterone C results in decreased cellular metabolic process, in Breast, Cell Line, Tumor (PMID 33878320)
- ajugasterone C results in increased cellular metabolic process, in Breast, Cell Line, Tumor (PMID 33878320)
- [ajugasterone C affects negative regulation of mitotic cell cycle] which results in decreased G0 to G1 transition, in Breast, Cell Line, Tumor (PMID 33878320)
- [ajugasterone C affects negative regulation of mitotic cell cycle] which results in increased G2/M transition of mitotic cell cycle, in Breast, Cell Line, Tumor (PMID 33878320)
- ajugasterone C affects negative regulation of mitotic cell cycle, in Breast, Cell Line, Tumor (PMID 33878320)
